S-methylcysteine
Mus musculus, Comparative Toxicogenomics Database, MeSH C008425

Interactions in context:
- PAH protein results in increased oxidation of S-methylcysteine (PMID 19367645)
